A6B4 integrin regulation of A3 and A2 integrin expression
α6β4 Integrin, a Master Regulator of Expression of Integrins in Human Keratinocytes. Kristina R. Kligys, et al. J Biol Chem. 2012 May 25;287(22):17975-17984. PMC3365734, F5

Schematic of α6β4 integrin regulation of α3 and α2 integrin expression. α6β4 integrin signaling to PI3K leads to activation of AKT and its downstream effectors. Activation of this pathway leads to phosphorylation/inactivation of 4EBP1, dissociation of the complex containing initiation factor 4E (eIF4E) and 4EBP1, and ultimately, the translation of α3 integrin. Expression of α3 integrin in turn mediates the expression of α2 integrin by regulating the transcription of the α2 integrin gene and/or α2 integrin mRNA stability.
